OR4C6 (Homo sapiens): relations recorded in Comparative Toxicogenomics Database

OR4C6 is affected by S-(1,2-dichlorovinyl)-L-cysteine [PMID 35811015]; aflatoxin B1 [PMID 27153756]; benzo[a]pyrene [PMID 27901495]; lipopolysaccharide [PMID 35811015].